One subsystem of iECABU_c1320, a genome-scale metabolic model of Escherichia coli ABU 83972: 9 reactions and 8 genes.

1. Aminoacetone:oxygen oxidoreductase(deaminating)(flavin-containing), EC 1.4.3.4, 1.4.3.21, 1.4.3.6
   Aminoacetone + H2O + O2 → Hydrogen peroxide + Methylglyoxal + Ammonium  (cytosol)

2. Aldose reductase (methylglyoxal), EC 1.1.1.-
   H+ + Methylglyoxal + NADPH → Acetol cytosol + NADP+  (cytosol)
   Genes: dkgA or dkgB or yeaE or ECABU_c34060

3. Glyoxalase III, EC 4.2.1.130
   H2O + Methylglyoxal → H+ + D-Lactate  (cytosol)

4. D-Lactaldehyde:NAD+ 1-oxidoreductase, EC 1.1.1.79, 1.1.1.78
   H+ + Methylglyoxal + NADH → D-Lactaldehyde + NAD+  (cytosol)
   Genes: gldA

5. Lacaldehyde reductase (R-propane-1,2-diol forming), EC 1.1.1.77
   H+ + D-Lactaldehyde + NADH ⇌ (R)-Propane-1,2-diol + NAD+  (cytosol)

6. L-Lactaldehyde:NADP+ 1-oxidoreductase, EC 1.1.1.283, 1.2.1.49
   H+ + Methylglyoxal + NADPH → L-Lactaldehyde + NADP+  (cytosol)

7. Lactoylglutathione lyase, EC 4.4.1.5
   Reduced glutathione + Methylglyoxal → (R)-S-Lactoylglutathione  (cytosol)
   Genes: gloA

8. Hydroxyacylglutathione hydrolase, EC 3.1.2.6
   H2O + (R)-S-Lactoylglutathione → Reduced glutathione + H+ + D-Lactate  (cytosol)
   Genes: ECABU_c02250

9. Methylglyoxal synthase, EC 4.2.3.3
   Dihydroxyacetone phosphate → Methylglyoxal + Phosphate  (cytosol)
   Genes: mgsA

Genes: dkgA, dkgB, yeaE, ECABU_c34060, ECABU_c02250, gldA, gloA, mgsA

Subsystem: Methylglyoxal Metabolism